MNXR181293: alcohol dehydrogenase [NAD(P)+]

Reaction: NADH + (R)-(+)-citronellal = (1S,2S,4R)-endo-fenchol + NAD(+)
Not balanced or not checked.
Compounds:
- NADH (MNXM10; chebi:57945), C21H27N7O14P2, charge -2, SMILES NC(=O)C1=CN([C@@H]2O[C@H](COP(=O)([O-])OP(=O)([O-])OC[C@H]3O[C@@H](N4C=NC5=C4N=CN=C5N)[C@H](O)[C@@H]3O)[C@@H](O)[C@H]2O)C=CC1
- (R)-(+)-citronellal (MNXM5387; chebi:299), C10H18O, charge 0, SMILES CC(C)=CCC[C@@H](C)CC=O
- (1S,2S,4R)-endo-fenchol (MNXM1371317; chebi:15405), C10H18O, charge 0, SMILES CC1(C)[C@@H]2CC[C@@](C)(C2)[C@@H]1O
- NAD(+) (MNXM8; chebi:57540), C21H26N7O14P2, charge -1, SMILES NC(=O)C1=CC=C[N+]([C@@H]2O[C@H](COP(=O)([O-])OP(=O)([O-])OC[C@H]3O[C@@H](N4C=NC5=C4N=CN=C5N)[C@H](O)[C@@H]3O)[C@@H](O)[C@H]2O)=C1
EC numbers: 1.1.1.71 (alcohol dehydrogenase [NAD(P)(+)])

The same reaction in each source database:
- ModelSEED rxn35958 (alcohol dehydrogenase [NAD(P)+]; ALCOHOL-DEHYDROGENASE-NADP+-RXN.c.metaexp.CPD-12885_CPD-685_NAD_NADH; alcohol dehydrogenase [NAD(P)]; alcohol:NAD(P)+ oxidoreductase; aldehyde reductase (NADPH/NADH); retinal reductase): NAD + H+ + Fenchyl alcohol = NADH + (R)-(+)-Citronellal
